A drug

Properties
- Formula: C8H10N4O4
- Exact mass: 226.0702
- Mol weight: 226.19

Efficacy
- Antiprotozoal (histomonas, for poultry)

Class
- Antiparasitic
- DG01554  5-Nitrofuran antiprotozoal

Name of this drug: Nifursemizone (USAN/INN)
KEGG drug D05165

Classification
- Drug groups > Antiparasitic > DG01554  5-Nitrofuran antiprotozoal

Comment
- 5-Nitrofuran derivative

Cross-references
- CAS: 5579-89-5
- PubChem: 47206889
- LigandBox: D05165
- NIKKAJI: J8.000D
